Organism: Homo sapiens

Regulation collected from pathway and interaction resources:
ASIP (Agouti-signaling protein) activates [this gene product] [CellTalkDB, Fantom5, HPMR, Wang, iTALK; PMID 21460229, 12851328]
UBE2D1 (Ubiquitin-conjugating enzyme E2 D1) activates [this gene product] [HINT, Lit-BM-17, SIGNOR, SPIKE; PMID 17229889, 19549727]
BIRC6+RPS27A complex activates [this gene product] [SIGNOR; PMID 34199813]
BIRC6+UBA52 complex activates [this gene product] [SIGNOR; PMID 34199813]
BIRC6+UBB complex activates [this gene product] [SIGNOR; PMID 34199813]
BIRC6+UBC complex activates [this gene product] [SIGNOR; PMID 34199813]
RPS27A+UBE2A complex activates [this gene product] [SIGNOR; PMID 34199813]
RPS27A+UBE2B complex activates [this gene product] [SIGNOR; PMID 34199813]
RPS27A+UBE2C complex activates [this gene product] [SIGNOR; PMID 34199813]
RPS27A+UBE2D1 complex activates [this gene product] [SIGNOR; PMID 34199813]
RPS27A+UBE2D2 complex activates [this gene product] [SIGNOR; PMID 34199813]
RPS27A+UBE2D3 complex activates [this gene product] [SIGNOR; PMID 34199813]
RPS27A+UBE2D4 complex activates [this gene product] [SIGNOR; PMID 34199813]
RPS27A+UBE2E1 complex activates [this gene product] [SIGNOR; PMID 34199813]
RPS27A+UBE2E2 complex activates [this gene product] [SIGNOR; PMID 34199813]
RPS27A+UBE2E3 complex activates [this gene product] [SIGNOR; PMID 34199813]
RPS27A+UBE2G1 complex activates [this gene product] [SIGNOR; PMID 34199813]
RPS27A+UBE2G2 complex activates [this gene product] [SIGNOR; PMID 34199813]
RPS27A+UBE2H complex activates [this gene product] [SIGNOR; PMID 34199813]
RPS27A+UBE2I complex activates [this gene product] [SIGNOR; PMID 34199813]
RPS27A+UBE2J1 complex activates [this gene product] [SIGNOR; PMID 34199813]
RPS27A+UBE2J2 complex activates [this gene product] [SIGNOR; PMID 34199813]
RPS27A+UBE2K complex activates [this gene product] [SIGNOR; PMID 34199813]
RPS27A+UBE2L3 complex activates [this gene product] [SIGNOR; PMID 34199813]
RPS27A+UBE2L5 complex activates [this gene product] [SIGNOR; PMID 34199813]
RPS27A+UBE2L6 complex activates [this gene product] [SIGNOR; PMID 34199813]
RPS27A+UBE2M complex activates [this gene product] [SIGNOR; PMID 34199813]
RPS27A+UBE2N complex activates [this gene product] [SIGNOR; PMID 34199813]
RPS27A+UBE2NL complex activates [this gene product] [SIGNOR; PMID 34199813]
RPS27A+UBE2Q1 complex activates [this gene product] [SIGNOR; PMID 34199813]
RPS27A+UBE2Q2 complex activates [this gene product] [SIGNOR; PMID 34199813]
RPS27A+UBE2R2 complex activates [this gene product] [SIGNOR; PMID 34199813]
RPS27A+UBE2S complex activates [this gene product] [SIGNOR; PMID 34199813]
RPS27A+UBE2T complex activates [this gene product] [SIGNOR; PMID 34199813]
RPS27A+UBE2U complex activates [this gene product] [SIGNOR; PMID 34199813]
RPS27A+UBE2V1 complex activates [this gene product] [SIGNOR; PMID 34199813]
RPS27A+UBE2V2 complex activates [this gene product] [SIGNOR; PMID 34199813]
RPS27A+UBE2W complex activates [this gene product] [SIGNOR; PMID 34199813]
RPS27A+UBE2Z complex activates [this gene product] [SIGNOR; PMID 34199813]
UBA52+UBE2A complex activates [this gene product] [SIGNOR; PMID 34199813]
UBA52+UBE2B complex activates [this gene product] [SIGNOR; PMID 34199813]
UBA52+UBE2C complex activates [this gene product] [SIGNOR; PMID 34199813]
UBA52+UBE2D1 complex activates [this gene product] [SIGNOR; PMID 34199813]
UBA52+UBE2D2 complex activates [this gene product] [SIGNOR; PMID 34199813]
UBA52+UBE2D3 complex activates [this gene product] [SIGNOR; PMID 34199813]
UBA52+UBE2D4 complex activates [this gene product] [SIGNOR; PMID 34199813]
UBA52+UBE2E1 complex activates [this gene product] [SIGNOR; PMID 34199813]
UBA52+UBE2E2 complex activates [this gene product] [SIGNOR; PMID 34199813]
UBA52+UBE2E3 complex activates [this gene product] [SIGNOR; PMID 34199813]
UBA52+UBE2G1 complex activates [this gene product] [SIGNOR; PMID 34199813]
UBA52+UBE2G2 complex activates [this gene product] [SIGNOR; PMID 34199813]
UBA52+UBE2H complex activates [this gene product] [SIGNOR; PMID 34199813]
UBA52+UBE2I complex activates [this gene product] [SIGNOR; PMID 34199813]
UBA52+UBE2J1 complex activates [this gene product] [SIGNOR; PMID 34199813]
UBA52+UBE2J2 complex activates [this gene product] [SIGNOR; PMID 34199813]
UBA52+UBE2K complex activates [this gene product] [SIGNOR; PMID 34199813]
UBA52+UBE2L3 complex activates [this gene product] [SIGNOR; PMID 34199813]
UBA52+UBE2L5 complex activates [this gene product] [SIGNOR; PMID 34199813]
UBA52+UBE2L6 complex activates [this gene product] [SIGNOR; PMID 34199813]
UBA52+UBE2M complex activates [this gene product] [SIGNOR; PMID 34199813]
UBA52+UBE2N complex activates [this gene product] [SIGNOR; PMID 34199813]
UBA52+UBE2NL complex activates [this gene product] [SIGNOR; PMID 34199813]
UBA52+UBE2Q1 complex activates [this gene product] [SIGNOR; PMID 34199813]
UBA52+UBE2Q2 complex activates [this gene product] [SIGNOR; PMID 34199813]
UBA52+UBE2R2 complex activates [this gene product] [SIGNOR; PMID 34199813]
UBA52+UBE2S complex activates [this gene product] [SIGNOR; PMID 34199813]
UBA52+UBE2T complex activates [this gene product] [SIGNOR; PMID 34199813]
UBA52+UBE2U complex activates [this gene product] [SIGNOR; PMID 34199813]
UBA52+UBE2V1 complex activates [this gene product] [SIGNOR; PMID 34199813]
UBA52+UBE2V2 complex activates [this gene product] [SIGNOR; PMID 34199813]
UBA52+UBE2W complex activates [this gene product] [SIGNOR; PMID 34199813]
UBA52+UBE2Z complex activates [this gene product] [SIGNOR; PMID 34199813]
UBB+UBE2A complex activates [this gene product] [SIGNOR; PMID 34199813]
UBB+UBE2B complex activates [this gene product] [SIGNOR; PMID 34199813]
UBB+UBE2C complex activates [this gene product] [SIGNOR; PMID 34199813]
UBB+UBE2D1 complex activates [this gene product] [SIGNOR; PMID 34199813]
UBB+UBE2D2 complex activates [this gene product] [SIGNOR; PMID 34199813]
UBB+UBE2D3 complex activates [this gene product] [SIGNOR; PMID 34199813]
UBB+UBE2D4 complex activates [this gene product] [SIGNOR; PMID 34199813]
UBB+UBE2E1 complex activates [this gene product] [SIGNOR; PMID 34199813]
UBB+UBE2E2 complex activates [this gene product] [SIGNOR; PMID 34199813]
UBB+UBE2E3 complex activates [this gene product] [SIGNOR; PMID 34199813]
UBB+UBE2G1 complex activates [this gene product] [SIGNOR; PMID 34199813]
UBB+UBE2G2 complex activates [this gene product] [SIGNOR; PMID 34199813]
UBB+UBE2H complex activates [this gene product] [SIGNOR; PMID 34199813]
UBB+UBE2I complex activates [this gene product] [SIGNOR; PMID 34199813]
UBB+UBE2J1 complex activates [this gene product] [SIGNOR; PMID 34199813]
UBB+UBE2J2 complex activates [this gene product] [SIGNOR; PMID 34199813]
UBB+UBE2K complex activates [this gene product] [SIGNOR; PMID 34199813]
UBB+UBE2L3 complex activates [this gene product] [SIGNOR; PMID 34199813]
UBB+UBE2L5 complex activates [this gene product] [SIGNOR; PMID 34199813]
UBB+UBE2L6 complex activates [this gene product] [SIGNOR; PMID 34199813]
UBB+UBE2M complex activates [this gene product] [SIGNOR; PMID 34199813]
UBB+UBE2N complex activates [this gene product] [SIGNOR; PMID 34199813]
UBB+UBE2NL complex activates [this gene product] [SIGNOR; PMID 34199813]
UBB+UBE2Q1 complex activates [this gene product] [SIGNOR; PMID 34199813]
UBB+UBE2Q2 complex activates [this gene product] [SIGNOR; PMID 34199813]
UBB+UBE2R2 complex activates [this gene product] [SIGNOR; PMID 34199813]
UBB+UBE2S complex activates [this gene product] [SIGNOR; PMID 34199813]
UBB+UBE2T complex activates [this gene product] [SIGNOR; PMID 34199813]
UBB+UBE2U complex activates [this gene product] [SIGNOR; PMID 34199813]
UBB+UBE2V1 complex activates [this gene product] [SIGNOR; PMID 34199813]
UBB+UBE2V2 complex activates [this gene product] [SIGNOR; PMID 34199813]
UBB+UBE2W complex activates [this gene product] [SIGNOR; PMID 34199813]
UBB+UBE2Z complex activates [this gene product] [SIGNOR; PMID 34199813]
UBC+UBE2A complex activates [this gene product] [SIGNOR; PMID 34199813]
UBC+UBE2B complex activates [this gene product] [SIGNOR; PMID 34199813]
UBC+UBE2C complex activates [this gene product] [SIGNOR; PMID 34199813]
UBC+UBE2D1 complex activates [this gene product] [SIGNOR; PMID 34199813]
UBC+UBE2D2 complex activates [this gene product] [SIGNOR; PMID 34199813]
UBC+UBE2D3 complex activates [this gene product] [SIGNOR; PMID 34199813]
UBC+UBE2D4 complex activates [this gene product] [SIGNOR; PMID 34199813]
UBC+UBE2E1 complex activates [this gene product] [SIGNOR; PMID 34199813]
UBC+UBE2E2 complex activates [this gene product] [SIGNOR; PMID 34199813]
UBC+UBE2E3 complex activates [this gene product] [SIGNOR; PMID 34199813]
UBC+UBE2G1 complex activates [this gene product] [SIGNOR; PMID 34199813]
UBC+UBE2G2 complex activates [this gene product] [SIGNOR; PMID 34199813]
UBC+UBE2H complex activates [this gene product] [SIGNOR; PMID 34199813]
UBC+UBE2I complex activates [this gene product] [SIGNOR; PMID 34199813]
UBC+UBE2J1 complex activates [this gene product] [SIGNOR; PMID 34199813]
UBC+UBE2J2 complex activates [this gene product] [SIGNOR; PMID 34199813]
UBC+UBE2K complex activates [this gene product] [SIGNOR; PMID 34199813]
UBC+UBE2L3 complex activates [this gene product] [SIGNOR; PMID 34199813]
UBC+UBE2L5 complex activates [this gene product] [SIGNOR; PMID 34199813]
UBC+UBE2L6 complex activates [this gene product] [SIGNOR; PMID 34199813]
UBC+UBE2M complex activates [this gene product] [SIGNOR; PMID 34199813]
UBC+UBE2N complex activates [this gene product] [SIGNOR; PMID 34199813]
UBC+UBE2NL complex activates [this gene product] [SIGNOR; PMID 34199813]
UBC+UBE2Q1 complex activates [this gene product] [SIGNOR; PMID 34199813]
UBC+UBE2Q2 complex activates [this gene product] [SIGNOR; PMID 34199813]
UBC+UBE2R2 complex activates [this gene product] [SIGNOR; PMID 34199813]
UBC+UBE2S complex activates [this gene product] [SIGNOR; PMID 34199813]
UBC+UBE2T complex activates [this gene product] [SIGNOR; PMID 34199813]
UBC+UBE2U complex activates [this gene product] [SIGNOR; PMID 34199813]
UBC+UBE2V1 complex activates [this gene product] [SIGNOR; PMID 34199813]
UBC+UBE2V2 complex activates [this gene product] [SIGNOR; PMID 34199813]
UBC+UBE2W complex activates [this gene product] [SIGNOR; PMID 34199813]
UBC+UBE2Z complex activates [this gene product] [SIGNOR; PMID 34199813]
STAT6 (Signal transducer and activator of transcription 6) regulates transcription of [this gene product] [PAZAR; PMID 21828071]

Intercellular roles and location: cell surface, extracellular, intracellular, plasma membrane, plasma membrane transmembrane

Target: MGRN1
Identifier: O60291
Protein name: E3 ubiquitin-protein ligase MGRN1